Ortholog: prokineticin receptor 2
KEGG ortholog K08380
Symbol: PROKR2

Diseases:
  Hypogonadotropic hypogonadism (H00255)

Functional classification:
  KEGG Orthology (KO) > Brite Hierarchies > Protein families: signaling and cellular processes > G protein-coupled receptors
  G protein-coupled receptors > Rhodopsin family > Peptide > Prokineticin

Genes in model organisms:
  Homo sapiens (human): PROKR2
  Mus musculus (house mouse): Prokr2
  Rattus norvegicus (rat): Prokr2

References:
  Lin DC et al. Identification and molecular characterization of two closely related G protein-coupled receptors activated by prokineticins/endocrine gland vascular endothelial growth factor. J Biol Chem 277:19276-80 (2002) PMID:11886876
